# CEP55 (centrosomal protein 55)

Organism: Homo sapiens
Source: PhosphoSitePlus regulatory sites

Modified sites with a known effect (2):
- S425 phosphorylation: NREKVAAsPKSPTAA | function: activity, induced; molecular association, regulation | process: cell cycle regulation | protein binding: PLK1 (induced) | PMID 16198290
- S428 phosphorylation: KVAASPKsPTAALNE | function: activity, induced; molecular association, regulation | process: cell cycle regulation | protein binding: PLK1 (induced) | PMID 16198290

Protein type: Cancer Testis Antigen (CTA); Cell cycle regulation
UniProt: Q53EZ4
